ubiquinol-8 biosynthesis (early decarboxylation)

Source: MetaCyc pathway diagram

Identifier: PWY-6708

Processes:
1. all-trans-octaprenyl diphosphate + 4-hydroxybenzoate => diphosphate + 3-octaprenyl-4-hydroxybenzoate
   catalysed by: UbiA [plasma membrane] (needs or is activated by Mg2+ [plasma membrane], CHAPS [plasma membrane]) (inhibited by Tween 80 [plasma membrane], Triton X-100 [plasma membrane], deoxycholate [plasma membrane])
2. H+ + 3-octaprenyl-4-hydroxybenzoate => 2-octaprenylphenol + CO2
   catalysed by: UbiD (needs or is activated by Mn2+, prenylated FMNH2, MeOH, L-dithiothreitol) (inhibited by EDTA)
3. H+ + O2 + NADPH + 2-octaprenylphenol => H2O + 3-(all-trans-octaprenyl)benzene-1,2-diol + NADP+
   catalysed by: UbiM; UbiI
4. SAM + 3-(all-trans-octaprenyl)benzene-1,2-diol => 2-methoxy-6-(all-trans-octaprenyl)phenol + H+ + SAH
   catalysed by: UbiG
5. O2 + 2-methoxy-6-(all-trans-octaprenyl)phenol + H+ + NADPH => NADP+ + 2-methoxy-6-all trans-octaprenyl-1,4-benzoquinol + H2O
   catalysed by: UbiH; UbiM
6. SAM + 2-methoxy-6-all trans-octaprenyl-1,4-benzoquinol => 6-methoxy-3-methyl-2-all-trans-octaprenyl-1,4-benzoquinol + SAH + H+
   catalysed by: UbiE
7. 6-methoxy-3-methyl-2-all-trans-octaprenyl-1,4-benzoquinol + A(H2) + O2 => A + H2O + 3-demethylubiquinol-8
   catalysed by: UbiM; UbiF
8. SAM + 3-demethylubiquinol-8 => H+ + SAH + ubiquinol-8
   catalysed by: UbiG (needs or is activated by Zn2+, L-dithiothreitol)
